Richards2016 - Genome-scale metabolic reconstruction of Methanococcus maripaludis (iMR539) (BioModels BIOMD0000001099): Methanofuran Biosynthesis
Organism: Methanococcus maripaludis
7 reactions and 6 genes.

1. L-Tyrosine carboxylase, EC 4.1.1.25, 4.1.1.28
   H+ + L-Tyrosine => CO2 + Tyramine  (cytosol)
   Genes: MMP0131

2. Tyramine-glutamate ligase
   ATP + L-Glutamate + Tyramine => H+ + Phosphate + ADP + gamma-Glutamyl-tyramine[c0]  (cytosol)
   Genes: MMP0564

3. 5-(aminomethyl)-3-furanmethanol-pyrophosphate condensation
   gamma-Glutamyl-tyramine[c0] + 5-(aminomethyl)-3-furanmethanol-pyrophosphate[c0] => PPi + 4((4-(2-aminoethyl)phenoxy)methyl)-2-furanmethanamine[c0]  (cytosol)
   Genes: MMP0072

4. Methanofuran synthase
   3 L-Glutamate + H2 + 4((4-(2-aminoethyl)phenoxy)methyl)-2-furanmethanamine[c0] => 2 H2O + 2 NH3 + Methanofuran  (cytosol)

5. Tyramine-glutamate ligase
   Glycerone-phosphate + Glyceraldehyde3-phosphate => H+ + 2 H2O + Phosphate + 4-(hydroxymethyl)-2-furancarboxaldehyde-phosphate[c0]  (cytosol)
   Genes: MMP0708

6. 4-HCF-P:alanine aminotransferase
   L-Alanine + 4-(hydroxymethyl)-2-furancarboxaldehyde-phosphate[c0] => Pyruvate + 5-(aminomethyl)-3-furanmethanol-phosphate[c0]  (cytosol)
   Genes: MMP1072

7. 5-(aminomethyl)-3-furanmethanol-phosphate phosphorylase
   ATP + 5-(aminomethyl)-3-furanmethanol-phosphate[c0] => ADP + 5-(aminomethyl)-3-furanmethanol-pyrophosphate[c0]  (cytosol)
   Genes: MMP1399